Reaction: PMF [side 1] + His-Lys-Val [side 1] = PMF [side 2] + His-Lys-Val [side 2]
Mass and charge balanced. Transport between compartments.

The same reaction in each source database:
- BiGG: H+ [cytosol] + Histidyl-Lysyl-Valine [cytosol] = H+ [extracellular] + Histidyl-Lysyl-Valine [extracellular]
- VMH: h [extracellular] + Histidyl-Lysyl-Valine [extracellular] => h [cytosol] + Histidyl-Lysyl-Valine [cytosol]

Names: Transport of HisLysVal, Extracellular

Source identifiers: BiGG HISLYSVALt, VMH HISLYSVALt
MetaNetX MNXR158214
